hydrogen sulfide biosynthesis II (mammalian)

6 reactions in ModelSEED biochemistry, ordered through shared intermediates.

1. L-homocysteine hydrogen-sulfide-lyase (deaminating; 2-oxobutanoate-forming) (rxn00949): H2O + Homocysteine <=> NH3 + H+ + 2-Oxobutyrate + H2S. EC 4.4.1.2
2. L-serine hydro-lyase (adding hydrogen sulfide, L-cysteine-forming) (rxn05909): L-Serine + H+ + H2S <=> H2O + L-Cysteine. EC 4.2.1.22
3. L-Cysteine hydrogen-sulfide-lyase (deaminating; pyruvate-forming) (rxn00566): H2O + L-Cysteine <=> NH3 + Pyruvate + H+ + H2S. EC 4.1.99.1, 4.4.1.1, 4.4.1.28, 4.4.1.8
4. unnamed reaction (rxn42639): 2 Homocysteine <=> H+ + H2S + (S,S)-2,2'-diamino-4,4'-sulfanediyldibutyric acid
5. unnamed reaction (rxn45530): 2 L-Cysteine <=> H+ + H2S + Lanthionine
6. unnamed reaction (rxn45238): L-Cysteine => H2S + L-Cystathionine

Classes: Hydrogen Sulfide Biosynthesis; Sulfur Compound Metabolism; Inorganic Nutrient Metabolism; Metabolic Clusters; Degradation/Utilization/Assimilation